Amiloride
Mus musculus, Comparative Toxicogenomics Database, MeSH D000584

Amiloride affects the activity of protein:
- Scnn1a, Scnn1b, Scnn1g (PMID 8617496)

Amiloride results in increased activity of protein:
- Cftr (PMID 15246976)

Amiloride results in increased phosphorylation of protein:
- Eif2a (PMID 20015086)

Amiloride results in decreased activity of protein:
- Trpc6 (PMID 11179201)

Interactions in context:
- ASIC3 protein affects the susceptibility to Amiloride (PMID 12037186)
- Amiloride inhibits the reaction [CACNA1H protein results in increased transport of Calcium] (PMID 11897840)
- Amiloride inhibits the reaction [Acids results in increased secretion of CALCA protein] (PMID 20100279)
- Amiloride inhibits the reaction [lipopolysaccharide, E coli O55-B5 results in increased secretion of CCL3 protein] (PMID 11420121)
- Amiloride inhibits the reaction [lipopolysaccharide, E coli O55-B5 results in increased secretion of CXCL2 protein] (PMID 11420121)
- Amiloride inhibits the reaction [Tunicamycin results in increased expression of DDIT3] (PMID 20015086)
- Amiloride inhibits the reaction [Tunicamycin results in increased phosphorylation of and results in increased activity of ERN1 protein] (PMID 20015086)
- Amiloride inhibits the reaction [Acids results in increased expression of and results in increased localization of FOS protein] (PMID 16769263)
- Amiloride inhibits the reaction [Tunicamycin results in increased expression of HSPA5 mRNA] (PMID 20015086)
- Amiloride inhibits the reaction [Tunicamycin results in increased expression of HSPA5 protein] (PMID 20015086)
- Amiloride inhibits the reaction [[lipopolysaccharide, E coli O55-B5 co-treated with IFNG protein] results in increased secretion of IL12B protein] (PMID 11420121)
- Amiloride inhibits the reaction [TNF protein results in increased expression of ITGAL mRNA] (PMID 10198263)
- Amiloride inhibits the reaction [TNF protein results in increased expression of ITGAL protein] (PMID 10198263)
- KLK1 protein affects the susceptibility to [Amiloride results in increased secretion of Sodium] (PMID 18086683)
- KLK1 protein results in increased susceptibility to Amiloride (PMID 18086683)
- Amiloride inhibits the reaction [azaspiracid results in increased phosphorylation of and affects the localization of MAPK8 protein] (PMID 19815690)
- Amiloride inhibits the reaction [azaspiracid results in increased phosphorylation of and affects the localization of MAPK9 protein] (PMID 19815690)
- Lipopolysaccharides inhibits the reaction [Amiloride results in increased expression of NOS2] (PMID 21356098)
- Amiloride inhibits the reaction [Lipopolysaccharides results in increased expression of PTGS2 protein] (PMID 17237260)
- Amiloride inhibits the reaction [SLC12A4 protein results in increased transport of Potassium] (PMID 11703599)
- Lipopolysaccharides inhibits the reaction [Amiloride results in increased expression of TNF] (PMID 21356098)
- Amiloride inhibits the reaction [allyl isothiocyanate results in increased activity of TRPA1 protein] (PMID 15843607)
- Amiloride inhibits the reaction [Tunicamycin results in increased splicing of XBP1 mRNA] (PMID 20015086)

Effects on cell and tissue processes:
- Amiloride inhibits the reaction [Dimethyl Sulfoxide results in increased cell differentiation], in Erythrocytes, Abnormal, Tumor Cells, Cultured (PMID 6934526, 7054181)
- Amiloride results in decreased cell differentiation, in Erythrocytes, Abnormal, Tumor Cells, Cultured (PMID 7054181)
- Calcimycin inhibits the reaction [Amiloride inhibits the reaction [Dimethyl Sulfoxide results in increased cell differentiation]], in Erythrocytes, Abnormal, Tumor Cells, Cultured (PMID 6934526)
- Monensin inhibits the reaction [Amiloride inhibits the reaction [Dimethyl Sulfoxide results in increased cell differentiation]], in Erythrocytes, Abnormal, Tumor Cells, Cultured (PMID 7054181)
- Amiloride inhibits the reaction [HRAS results in increased mitotic cell cycle], in 3T3 Cells (PMID 3037340)
- Amiloride affects monoatomic ion transport, in Kidney Tubules, Proximal, Cell Membrane (PMID 3207731)
- Amiloride results in decreased monoatomic ion transport, in Erythrocytes, Abnormal, Tumor Cells, Cultured (PMID 7054181)
- Amiloride results in increased monoatomic ion transport, in Kidney (PMID 10878096)
- Amiloride affects regulation of membrane potential, in Kidney Tubules, Proximal, Cell Membrane (PMID 3207731)
- Amiloride affects renal sodium excretion, in Kidney (PMID 10878096)
- CFTR mutant form promotes the reaction [Amiloride affects renal sodium excretion], in Kidney (PMID 10878096)
- Amiloride results in decreased renal sodium ion transport, in Kidney Tubules, Epithelial Cells, Cell Line (PMID 27548804)
- Amiloride results in increased sodium channel activity, in Kidney Cortex, Kidney Tubules, Collecting, Cells, Cultured (PMID 24205069)
- dorsomorphin inhibits the reaction [Resveratrol inhibits the reaction [Amiloride results in increased sodium channel activity]], in Kidney Cortex, Kidney Tubules, Collecting, Cells, Cultured (PMID 24205069)
- PRKAA1 protein affects the reaction [Resveratrol inhibits the reaction [Amiloride results in increased sodium channel activity]], in Kidney Cortex, Kidney Tubules, Collecting, Cells, Cultured (PMID 24205069)
- Resveratrol inhibits the reaction [Amiloride results in increased sodium channel activity], in Kidney Cortex, Kidney Tubules, Collecting, Cells, Cultured (PMID 24205069)
- Amiloride results in decreased sodium ion transport, in Nose, Epithelial Cells (PMID 25946147)
- Oxygen deficiency affects the reaction [Amiloride results in decreased sodium ion transport], in Nose, Epithelial Cells (PMID 25946147)
